Data on one enzyme class from the literature (BRENDA) (part 7 of 11)
Reaction: Limited hydrolysis of proteins of the neuroexocytosis apparatus, synaptobrevin (also known as neuronal vesicle-associated membrane protein, VAMP), synaptosome-associated protein of 25 kDa (SNAP25) or syntaxin. No detected action on small molecule substrates

Antonucci, F.; Cerri, C.; Vetencourt, J.F.; Caleo, M. Acute neuroprotection by the synaptic blocker botulinum neurotoxin E in a rat model of focal cerebral ischaemia (2010), Neuroscience, 169, 395-401.
Organisms: Clostridium botulinum
Natural substrates and products: SNAP-25 + H2O -> ? (i.e. 25-kDa synaptosome-associated protein)
Substrates and products: SNAP-25 + H2O -> ? (i.e. 25-kDa synaptosome-associated protein. The BoNT/E-truncated C-terminal peptide of SNAP-25 is CDMGNEIDTQNRQIDR)
Function: physiological function (protective potential of the synaptic blocker BoNT/E, that prevents vesicle fusion via the cleavage of the SNARE, i.e. soluble NSF-attachment receptor, protein SNAP-25, i.e. synaptosomal-associated protein of 25 kDa. Acute neuroprotection by the synaptic blocker botulinum neurotoxin E in a Sprague-Dawley adult female rat model of focal cerebral ischemia. BoNT/E inhibits ET-1-induced glutamate release in the hippocampus)

Stowe, G.N.; Silhar, P.; Hixon, M.S.; Silvaggi, N.R.; Allen, K.N.; Moe, S.T.; Jacobson, A.R.; Barbieri, J.T.; Janda, K.D. Chirality holds the key for potent inhibition of the botulinum neurotoxin serotype A protease (2010), Org. Lett., 12, 756-759.
Organisms: Clostridium botulinum
Natural substrates and products: the toxin light chain, LC, is a zinc-dependent endopeptidase that cleaves soluble N-ethylmaleimide-sensitive fusion proteins, SNARE, located at nerve endings
Substrates and products: SNAP-25 + H2O -> ? (i.e. 25-kDa synaptosome-associated protein, truncated version of SNAP-25)
Metals and ions: Zn2+ (dependent on)
Inhibitors (-): (2E)-3-(2,4-dichlorophenyl)-N-hydroxyprop-2-enamide; (2E)-3-(4-chlorophenyl)-N-hydroxyprop-2-enamide (a trans-cinnamic hydroxamate); (3R)-3-(2,4-dichlorophenyl)-N,5-dihydroxypentanamide; (3R)-3-(4-chlorophenyl)-N,5-dihydroxypentanamide; (3S)-3-(2,4-dichlorophenyl)-N,5-dihydroxypentanamide; (3S)-3-(4-chlorophenyl)-N,5-dihydroxypentanamide; 3-(4-chloro-2-methylphenyl)-N-hydroxypropanamide; inhibitor synthesis, overview
Ki: 0.00016 mM for (3R)-3-(2,4-dichlorophenyl)-N,5-dihydroxypentanamide (pH 7.4, 22.5°C); 0.0017 mM for (3R)-3-(4-chlorophenyl)-N,5-dihydroxypentanamide (pH 7.4, 22.5°C)
IC50: 0.0004 mM for (2E)-3-(2,4-dichlorophenyl)-N-hydroxyprop-2-enamide (pH 7.4, 22.5°C); 0.001 mM for (3R)-3-(2,4-dichlorophenyl)-N,5-dihydroxypentanamide (pH 7.4, 22.5°C); 0.003 mM for 3-(4-chloro-2-methylphenyl)-N-hydroxypropanamide (pH 7.4, 22.5°C); 0.008 mM for (3R)-3-(4-chlorophenyl)-N,5-dihydroxypentanamide (pH 7.4, 22.5°C); 0.015 mM for (2E)-3-(4-chlorophenyl)-N-hydroxyprop-2-enamide (pH 7.4, 22.5°C); 0.021 mM for (3S)-3-(2,4-dichlorophenyl)-N,5-dihydroxypentanamide (pH 7.4, 22.5°C); 0.036 mM for (3S)-3-(4-chlorophenyl)-N,5-dihydroxypentanamide (pH 7.4, 22.5°C)
Subunits: BoNTs are synthesized as150-kDa proteins consisting of a 100-kDa heavy chain, HC, and a 50-kDa light chain, LC, linked by disulfide bonds
pH optimum: 7.4 (assay at)
Temperature optimum: 22.5 °C (assay at)

Miller, D.; Richardson, D.; Eisa, M.; Bajwa, R.J.; Jabbari, B. Botulinum neurotoxin-A for treatment of refractory neck pain: a randomized, double-blind study (2009), Pain Med., 10, 1012-1017.
Organisms: Clostridium botulinum
Function: physiological function (analgesic effect of BoNT/A on neuropathic pain, e.g. chronic refractory neck pain, application on human neck and shoulder muslces)
Application: medicine (analgesic effect of BoNT/A on neuropathic pain, e.g. chronic refractory neck pain, application on human neck and shoulder muslces)

Carmichael, N.M.; Dostrovsky, J.O.; Charlton, M.P. Peptide-mediated transdermal delivery of botulinum neurotoxin type A reduces neurogenic inflammation in the skin (2010), Pain, 149, 316-324.
Organisms: Clostridium botulinum
Function: the short synthetic peptide TD-1 can facilitate effective transdermal delivery of BoNT-A through intact skin. Coadministration of TD-1 and BoNT-A to the hindpaw skin of Sprague-Dawley rats results in a significant reduction in plasma extravasation evoked by electrical stimulation, also but less in plasma extravasation evoked by capsaicin. Subcutaneous administration of BoNT-A also reduces vasodilation caused by saphenous nerve stimulation. BoNT-A does not interfere with substance P- and calcitonin gene-related peptide-induced vasodilation
Source tissue: commercial preparation
Application: medicine (BoNT-A can be administered subcutaneously or topically, in addition to the common application by intradermal and intramuscular injection, with a transdermal delivery peptide to reduce inflammation produced by activating nociceptors in the skin. Peptide-mediated delivery of BoNT-A is an easy and non-invasive way of administering the toxin that may prove to be useful in clinical practice, overview)

Franciosa, G.; Maugliani, A.; Scalfaro, C.; Aureli, P. Evidence that plasmid-borne botulinum neurotoxin type B genes are widespread among Clostridium botulinum serotype B strains (2009), PLoS ONE, 4, e4829.
Organisms: Clostridium botulinum
Cloning: botulinum neurotoxin type B strains type B, Ab, and A(B) contain five different subtypes of gene bont/B. B1 subtype gene bont/B DNA sequence determination and analysis. Genomic localization of the bont/B and /A subtype genes, plasmid carriage is bont/B subtype-related. Plasmid-borne bont/B PCR-RFLP subtype genes among Clostridium botulinum strains, overview; botulinum neurotoxin type B strains type B, Ab, and A(B) contain five different subtypes of gene bont/B. B2 subtype gene bont/B DNA sequence determination and analysis. Genomic localization of the bont/B and /A subtype genes, plasmid carriage is bont/B subtype-related. Plasmid-borne bont/B PCR-RFLP subtype genes among Clostridium botulinum strains, overview; botulinum neurotoxin type B strains type B, Ab, and A(B) contain five different subtypes of gene bont/B. Bivalent subtype gene bont/B DNA sequence determination and analysis. Genomic localization of the bont/B and /A subtype genes, plasmid carriage is bont/B subtype-related. Plasmid-borne bont/B PCR-RFLP subtype genes among Clostridium botulinum strains, overview; botulinum neurotoxin type B strains type B, Ab, and A(B) contain five different subtypes of gene bont/B. Non-proteolytic subtype gene bont/B DNA sequence determination and analysis. Genomic localization of the bont/B and /A subtype genes, plasmid carriage is bont/B subtype-related. Plasmid-borne bont/B PCR-RFLP subtype genes among Clostridium botulinum strains, overview

Scotcher, M.C.; McGarvey, J.A.; Johnson, E.A.; Stanker, L.H. Epitope characterization and variable region sequence of f1-40, a high-affinity monoclonal antibody to botulinum neurotoxin type a (Hall strain) (2009), PLoS ONE, 4, e4924.
Organisms: Clostridium botulinum
Substrates and products: F1-40 is a mouse-derived, IgG1 monoclonal antibody that binds the light chain of BoNT serotype A and is used in a sensitive immunoassay for toxin detection, determination of binding epitopes, overview
Inhibitors (-): antibody F1-40 (F1-40 binds a peptide fragment of the BoNT/A light chain, designated L1-3, which spans from T125 to L200, with recognition motif QPDRS. No binding to BoNT/A mutant Q138G/P139G/D140G. Wild-type residues Q138, P139 and D140 form a loop on the external surface of BoNT/A, exposed to solvent)
Variants: Q138G/P139G/D140G (site-directed mutagenesis, the mutant is no longer recognized by antibody F1-40)
Subunits: BoNT is a 150 kDa protein consisting of a 100 kDa heavy-chain, Hc, and a 50 kDa light-chain, Lc. Epitope mapping of the light chain, overview
Cloning: heavy and light chain DNA sequence determination, expression of GST-tagged wild-type BoNT/A light chain and of seven peptide fragments of BoNT/A light chain, Lc, L1, L2, L1-1, L1-2, L1-3, L1-4, as well as mutant L1-3 BoNT/A light chain peptide fragment in Escherichia coli strain Bl21(DE3)

Kalb, S.R.; Lou, J.; Garcia-Rodriguez, C.; Geren, I.N.; Smith, T.J.; Moura, H.; Marks, J.D.; Smith, L.A.; Pirkle, J.L.; Barr, J.R. Extraction and inhibition of enzymatic activity of botulinum neurotoxins/A1, /A2, and /A3 by a panel of monoclonal anti-BoNT/A antibodies (2009), PLoS ONE, 4, e5355.
Organisms: Clostridium botulinum
Substrates and products: biotin-KGSNRTRIDQGNQRATRXLGGK-biotin + H2O -> ? (the catalytic activity resides on the light chains of the toxin molecule); development of Endopep-MS, a mass spectrometry-based endopeptidase method for detecting and differentiating BoNT/A-G serotypes in buffer and BoNT/A, /B, /E, and /F in clinical samples
Metals and ions: Zn2+ (required)
Inhibitors (-): inhibition of enzymatic activity of botulinum neurotoxins/A1, /A2, and /A3 by a panel of monoclonal anti-BoNT/A antibodies
pH optimum: 7.3 (assay at)
Temperature optimum: 37 °C (assay at)
Purification: extraction of enzymatic activity of botulinum neurotoxins/A1, /A2, and /A3 from Clostridium botulinum strain Loch Maree by a panel of monoclonal anti-BoNT/A antibodies, overview

Pang, Y.P.; Davis, J.; Wang, S.; Park, J.G.; Nambiar, M.P.; Schmidt, J.J.; Millard, C.B. Small molecules showing significant protection of mice against botulinum neurotoxin serotype A (2010), PLoS ONE, 5, e10129.
Organisms: Clostridium botulinum
Metals and ions: Zn2+ (required)
Inhibitors (-): 2-(5-{[1-(4-aminobutyl)-2-phenyl-1H-indol-6-yl]carbonyl}-2-phenylthiophen-3-yl)-N-hydroxyacetamide (i.e. 2-(5-[[1-(4-aminobutyl)-2-phenyl-1H-indol-6-yl]carbonyl]-2-phenylthiophen-3-yl)-N-hydroxyacetamide); 2-[5-{[1-(4-aminobutyl)-2-phenyl-1H-indol-6-yl]carbonyl}-2-(3-hydroxyphenyl)thiophen-3-yl]-N-hydroxyacetamide (i.e. 2-[5-[[1-(4-aminobutyl)-2-phenyl-1H-indol-6-yl]carbonyl]-2-(3-hydroxyphenyl)thiophen-3-yl]-N-hydroxyacetamide, 79% inhibition of BoNTA at 0.02 mM); 2-[5-{[1-(4-aminobutyl)-3-fluoro-2-phenyl-1H-indol-6-yl]carbonyl}-2-(3-aminophenyl)thiophen-3-yl]-N-hydroxyacetamide (i.e. 2-(5-(1-(4-aminobutyl)-3-fluoro-2-phenyl-1H-indole-6-carbonyl)-2-(3-aminophenyl)thiophen-3-yl)-N-hydroxyacetamide, 47% inhibition of BoNTA at 0.02 mM. The hydroxamate coordinates the zinc ion embedded in the active site and forms a hydrogen bond to Glu224. The cation shows pi-interaction of the thiophene-substituted phenyl group with Arg363. Occurence of pi-pi interactions of the thiophene-substituted phenyl group with Phe194 and Tyr366, of interaction of the ketone oxygen atom with Asp370 that is bridged by at least one water molecule, and of cation-pi and pi-pi interactions of the indole-substituted phenyl group with Lys66 and Gln162, respectively); 2-[5-{[1-(4-aminobutyl)-3-fluoro-2-phenyl-1H-indol-6-yl]carbonyl}-2-(4-hydroxyphenyl)thiophen-3-yl]-N-hydroxyacetamide (i.e. 2-(5-(1-(4-aminobutyl)-3-fluoro-2-phenyl-1H-indole-6-carbonyl)-2-(4-hydroxyphenyl)thiophen-3-yl)-N-hydroxyacetamide, 82% inhibition of BoNTA at 0.02 mM. The hydroxamate coordinates the zinc ion embedded in the active site and forms a hydrogen bond to Glu224. The cation shows pi-interaction of the thiophene-substituted phenyl group with Arg363. Occurence of pi-pi interactions of the thiophene-substituted phenyl group with Phe194 and Tyr366, of interaction of the ketone oxygen atom with Asp370 that is bridged by at least one water molecule, and of cation-pi and pi-pi interactions of the indole-substituted phenyl group with Lys66 and Gln162, respectively); CpA (i.e. [5-(4-chlorobenzoyl)-2-phenylthiophen-3-yl]acetic acid, 15% inhibition of BoNTA at 0.1 mM); development and synthesis of small molecule inhibitors of BoNTA endopeptidase, that antagonize the extracellular or intracellular toxin, in vivo pharmacokinetics in mice, overview. Extended multiple molecular dynamics simulations of inhibitor-enzyme complex formations, overview
Ki: 0.004 mM for 2-[5-{[1-(4-aminobutyl)-2-phenyl-1H-indol-6-yl]carbonyl}-2-(3-hydroxyphenyl)thiophen-3-yl]-N-hydroxyacetamide (pH not specified in the publication, temperature not specified in the publication); 0.007 mM for 2-(5-{[1-(4-aminobutyl)-2-phenyl-1H-indol-6-yl]carbonyl}-2-phenylthiophen-3-yl)-N-hydroxyacetamide (pH not specified in the publication, temperature not specified in the publication)
Function: botulinum neurotoxin serotype A causes a life-threatening neuroparalytic disease known as botulism that can afflict large, unprotected populations if the toxin is employed in an act of bioterrorism
Application: botulinum neurotoxin serotype A causes a life-threatening neuroparalytic disease known as botulism that can afflict large, unprotected populations if the toxin is employed in an act of bioterrorism

Conway, J.O.; Sherwood, L.J.; Collazo, M.T.; Garza, J.A.; Hayhurst, A. Llama single domain antibodies specific for the 7 botulinum neurotoxin serotypes as heptaplex immunoreagents (2010), PLoS ONE, 5, e8818.
Organisms: Clostridium botulinum
Inhibitors (-): development of llama single domain antibodies specific for the seven botulinum neurotoxin serotypes as heptaplex immunoreagents. A single llama is immunized with a cocktail of seven BoNT toxoids to generate a phage display library of single domain antibodies, sdAb, VHH or nanobodies, which are selected on live toxins. Several sdAb act as both captor and tracer for several toxin and toxin complexes suggesting sdAb can be used as architectural probes to indicate BoNT oligomerisation, cross reactivities, overview
Source tissue: commercial preparation

Fischer, A.; Nakai, Y.; Eubanks, L.M.; Clancy, C.M.; Tepp, W.H.; Pellett, S.; Dickerson, T.J.; Johnson, E.A.; Janda, K.D.; Montal, M. Bimodal modulation of the botulinum neurotoxin protein-conducting channel (2009), Proc. Natl. Acad. Sci. USA, 106, 1330-1335.
Organisms: Clostridium botulinum
Substrates and products: usage of a single molecule assay of BoNT serotypes A and E light chain translocation through the heavy chain channel in neurons, and of BoNT intoxication assays, namely the mouse protection and the primary rat spinal cord cell assays; SNAP-25 + H2O -> ? (i.e. 25 kDa synaptosomal-associated protein, substrate of BoNT serotypes A and E)
Inhibitors (-): semisynthetic strategy to identify inhibitors based on toosendanin, a traditional Chinese medicine reported to protect from BoNT intoxication, overview. No inhibition by deacetylted toosendanin and by toosendanin ketone and lactone analogues; THF-toosendanin (tetrahydrofuran analogue of toosendanin, selectively arrests the light chain translocation step of intoxication with subnanomolar potency, and increases the unoccluded heavy chain channel propensity to open with micromolar efficacy, inhibitory profile on light chain translocation, overview. The bimodal modulation by toosendanin depends on the dynamic interactions between channel and cargo, highlighting their tight interplay during the progression of LC transit across endosomes); toosendanin (i.e. TSDN, selectively arrests the light chain translocation step of intoxication with subnanomolar potency, and increases the unoccluded heavy chain channel propensity to open with micromolar efficacy, inhibitory profile on light chain translocation, overview. The bimodal modulation by toosendanin depends on the dynamic interactions between channel and cargo, highlighting their tight interplay during the progression of LC transit across endosomes. Toosendanin modulates both cargo-dependent and cargo-free activities of the BoNT/E protein-conducting channel)
Function: physiological function (Clostridium botulinum neurotoxin is the causative agent of botulism, a neuroparalytic disease)

Chen, S.; Barbieri, J.T. Engineering botulinum neurotoxin to extend therapeutic intervention (2009), Proc. Natl. Acad. Sci. USA, 106, 9180-9184.
Organisms: Clostridium botulinum
Natural substrates and products: SNAP-25 + H2O -> ? (a neuronal SNARE protein)
Substrates and products: BoNT/E light chain mutant K224D does not cleave the SNARE proteins SNAP29 or SNAP47; SNAP-23 + H2O -> ? (a nonneuronal SNARE protein, that mediates vesicle-plasma membrane fusion processes, including secretion of airway mucus, antibody, insulin, gastric acids, and ions. SNAP23 is cleaved by an engineered BoNT/E light chain, LC/E K224D. Molecular modeling of the enzyme-substrate complex using the crystal structure of LC/E, Protein Data Bank ID 3d3x, overview); SNAP-25 + H2O -> ? (a neuronal SNARE protein, cleaved by an engineered BoNT/E light chain, LC/E K224D)
Function: physiological function (Clostridium botulinum neurotoxins are effective therapeutics for a variety of neurological disorders, such as strabismus, blepharospam, hemificial spasm, and cervical dystonia, because of the toxin's tropism for neurons and specific cleavage of neuronal soluble N-ethylmaleimide-sensitive fusion protein-attachment protein receptors, SNARE, proteins)
Variants: K224D (mutation of BoNT/E light chain. The mutant shows extended substrate specificity to cleave SNAP-23, and the natural substrate, SNAP-25, but not SNAP-29 or SNAP-47, introduction into HeLa cells)
pH optimum: 7.6 (assay at)
Temperature optimum: 37 °C (assay at)

Band, P.A.; Blais, S.; Neubert, T.A.; Cardozo, T.J.; Ichtchenko, K. Recombinant derivatives of botulinum neurotoxin A engineered for trafficking studies and neuronal delivery (2010), Protein Expr. Purif., 71, 62-73.
Organisms: Clostridium botulinum
Cloning: construction of an expression vector containing DNA encoding the enterokinase whose cleavage site positioned between LC and HC is replaced with a sequence encoding a second TEV cleavage site, His10- or GFP-tagged, expression in Escherichia coli, generation of a recombinant baculovirus containing BoNT/A LC peptide

Chen, R.; Shi, J.; Cai, K.; Tu, W.; Hou, X.; Liu, H.; Xiao, L.; Wang, Q.; Tang, Y.; Wang, H. Improved soluble expression and characterization of the Hc domain of Clostridium botulinum neurotoxin serotype A in Escherichia coli by using a PCR-synthesized gene and a Trx co-expression strain (2010), Protein Expr. Purif., 71, 79-84.
Organisms: Clostridium botulinum
Natural substrates and products: ganglioside GT1b is considered as BoNT/A receptor at nerve cells and can bind to the C-terminal end of the heavy chain
Function: physiological function (BoNT/A is an extremely potent bacterial protein toxin. The Hc fragment of BoNT/A is non-toxic, antigenic, and capable of eliciting a protective immunity in animals challenged with homologous BoNT)
Cloning: cloning of the gene encoding the BoNT/A heavy chain as 1275 bp AHc fragment synthesized by PCR, and overexpression as His6-tagged protein in Escherichia coli
Purification: recombinant His6-tagged BoNT/A heavy chain fragment from Escherichia coli by nickel affinity chromatography

Pires-Alves, M.; Ho, M.; Aberle, K.K.; Janda, K.D.; Wilson, B.A. Tandem fluorescent proteins as enhanced FRET-based substrates for botulinum neurotoxin activity (2009), Toxicon, 53, 392-399.
Organisms: Clostridium botulinum
Natural substrates and products: the catalytic light chains of BoNTs, BoNT-LC, recognize extended regions of their substrates for cleavage; SNAP-25 + H2O -> ? (i.e. 25 kDa synaptosome-associated protein, BoNT/A requires two extended exosites for optimal substrate binding and recognition of its intracellular target SNAP-25)
Substrates and products: feasibility of using the CFP-YFP pair with full-length SNAP-25 as a FRET-based substrate for BoNT/A in a cell-based assay or with the 66-mer peptide as a FRET substrate in an in vitro assay, optimization of FRET efficiency by use of fluorescent protein variants, CsY, CsYY or YsCsY, overview; SNAP-25 peptide (141-206) + H2O -> ? (the minimal size of SNAP-25 known to retain full activity as a BoNT/A substrate is the C-terminal 66-mer peptide, residues 141-206, with both exosites)
Metals and ions: Zn2+ (required)
Ki: the non-fluorescent substrate GST-SNAP-25(141-206) is a competitive inhibitor in the fluorometric assay for CsY and YsCsY with Ki values of 0.0076 and 0.0045 mM, respectively
pH optimum: 7.5 (assay at)
Temperature optimum: 37 °C (assay at)

Kukreja, R.; Chang, T.W.; Cai, S.; Lindo, P.; Riding, S.; Zhou, Y.; Ravichandran, E.; Singh, B.R. Immunological characterization of the subunits of type A botulinum neurotoxin and different components of its associated proteins (2009), Toxicon, 53, 616-624.
Organisms: Clostridium botulinum, Clostridium botulinum ATCC 3502
Activators (+): the presence of neurotoxin associated proteins enhances the oral toxicity of the neurotoxin significantly. Hemagglutinin Hn-33 makes up the largest fraction of neurotoxin associated proteins in BoNT/AC and strongly protects BoNT/A against proteases of the gastrointestinal tract [Clostridium botulinum]
Function: the presence of neurotoxin associated proteins enhances the oral toxicity of the neurotoxin significantly. The whole neurotoxin complex reacts 60 times better with the complex and 35 times better with Hn-33 and NAPs compared to the purified neurotoxin suggesting stronger immunogenicity of neurotoxin associated proteins over that of purified neurotoxin and a higher potential of BoNT/AC and its associated proteins to induce host immune response. BoNT/A in its purified and complex forms induces equal immunogenic response and a 2.5fold higher immunogenic response compared to BoNT/A light and heavy chains [Clostridium botulinum]
Variants: E224A/E262A (the recombinant full length botulinum type A with mutation in its two active site residues is a detoxified BoNT/A mutant since it lacks its endopeptidase activity) [Clostridium botulinum]
Cloning: BoNT/A, DNA and amino acid sequence determination, BoNT/A is produced along with six neurotoxin associated proteins, including hemagglutinin Hn-33, through polycistronic expression of a clustered group of genes to form a complex, BoNT/AC. Expresssion of His-tagged BoNT/A mutant E224A/E262A in Escherichia coli [Clostridium botulinum]
Purification: native BoNT/A free and in complex. Recombinant His-tagged BoNT/A mutant E224A/E262A from Escherichia coli by nickel affinity chromatography, separation of the light and heavy chains [Clostridium botulinum]
Application: medicine (Hn-33 and other neurotoxin associated proteins can potentially be employed as adjuvants for development of vaccines against botulism and can be a good surrogate for botulinum diagnostics. Medical implications of immunogenicity of different components of BoNT/A complex) [Clostridium botulinum]

Baldwin, M.R.; Barbieri, J.T. Association of botulinum neurotoxins with synaptic vesicle protein complexes (2009), Toxicon, 54, 570-574.
Organisms: Clostridium botulinum
Natural substrates and products: BoNT/A and BoNT/B bind a synaptic vesicle protein complex from synaptic vesicles, interactions of BoNT and host neuronal receptors, overview. Binding and entry of BoNTs at the neuromuscular junction, BoNT/A associates with the presynaptic membrane of alpha-motor neurons through interactions with oligosaccharides such as ganglioside GT1b, structure-function, modelling, overview
Metals and ions: Zn2+ (required)
Function: The BoNT-receptor complex enters neurons by receptor-mediated endocytosis. Synaptic vesicle protein 2, synaptotagmin I, synaptophysin, vesicle-associated membrane protein 2, and the vacuolar ATPase-proton pump are components of the BoNT-synaptic vesicle protein complex; physiological function (botulinum neurotoxins elicit flaccid paralysis by cleaving SNARE proteins within peripheral neurons. BoNT/A and BoNT/B utilize synaptic vesicle protein 2, SV2, and synaptotagmin, respectively, as receptors for entry into neurons)
Purification: BoNT HCR/A and HCR/B co-purify with synaptic vesicle protein complexes

Atassi, M.Z. Immune recognition of BoNTs A and B: how anti-toxin antibodies that bind to the heavy chain obstruct toxin action (2009), Toxicon, 54, 600-613.
Organisms: Clostridium botulinum
Natural substrates and products: design of BoNT A or B H-chain peptides for localizing BoNT/A binding regions to mouse brain synaptosomes
Substrates and products: regions on BoNT/B that bind to blocking antibodies, synaptotagmin, or gangliosides, recognition pattern, overview
Inhibitors (-): regions on BoNT/B that bind to blocking antibodies, synaptotagmin, or gangliosides, recognition pattern, overview; synaptotagmin
Subunits: localization of the antigenic regions on the heavy chains of BoNTs A and B, epitope mapping, overview. Mapping of the regions on BoNTs A and B that bind blocking antibodies in hyperimmune sera against the correlated toxin from human, mouse and other species, submolecular specificity of blocking antibodies that appear in humans, profile and threedimensional structure, overview

Hakami, R.M.; Ruthel, G.; Stahl, A.M.; Bavari, S. Gaining ground: assays for therapeutics against botulinum neurotoxin (2010), Trends Microbiol., 18, 164-172.
Organisms: Clostridium baratii, Clostridium butyricum, Clostridium botulinum
Reaction and mechanism: Limited hydrolysis of proteins of the neuroexocytosis apparatus, synaptobrevin (also known as neuronal vesicle-associated membrane protein, VAMP), synaptosome-associated protein of 25 kDa (SNAP25) or syntaxin. No detected action on small molecule substrates (mechanism of action of botulinum neurotoxin) [Clostridium butyricum, Clostridium baratii]; Limited hydrolysis of proteins of the neuroexocytosis apparatus, synaptobrevin (also known as neuronal vesicle-associated membrane protein, VAMP), synaptosome-associated protein of 25 kDa (SNAP25) or syntaxin. No detected action on small molecule substrates (mechanism of action of botulinum neurotoxin, botulinum toxin binds to a receptor on the neuronal surface, e.g. SV2 receptor for BoNT/A, or synaptotagmin I and II for BoNT/B and BoNT/G, and is subsequently internalized through endocytosis, schematic overview) [Clostridium botulinum]
Natural substrates and products: the heavy chain mediates the binding of the toxin with ganglioside and glycoprotein receptors at the neuronal surface, followed by toxin entry by means of receptor-mediated endocytosis. It mediates the translocation of the light chain into the neuronal cytosol, where it functions as a Zn2+-dependent endoprotease [Clostridium butyricum, Clostridium botulinum, Clostridium baratii]; SNAP-25 + H2O -> ? (i.e. 25 kDa synaptosome-associated protein) [Clostridium butyricum, Clostridium botulinum, Clostridium baratii]; Syntaxin + H2O -> ? [Clostridium butyricum, Clostridium botulinum, Clostridium baratii]; VAMP + H2O -> ? (i.e. neuronal vesicle-associated membrane protein) [Clostridium butyricum, Clostridium botulinum, Clostridium baratii]
Substrates and products: development and evaluation of in vitro cell-based assays and in vivo assays for drug discovery and development, especially with regard to the potential for medium- to high-throughput automation and its use in identifying physiologically relevant inhibitors, development of FRET substrates, overview [Clostridium butyricum, Clostridium botulinum, Clostridium baratii]; SNAP-25 + H2O -> ? (i.e. 25 kDa synaptosome-associated protein, substrate of BoNT/A, /E, and /C) [Clostridium butyricum, Clostridium botulinum, Clostridium baratii]; Syntaxin + H2O -> ? (substrate of BoNT/C) [Clostridium butyricum, Clostridium botulinum, Clostridium baratii]; VAMP + H2O -> ? (i.e. neuronal vesicle-associated membrane protein, substrate of BoNT/B, /D, /F, and /G) [Clostridium butyricum, Clostridium botulinum, Clostridium baratii]
Metals and ions: Zn2+ (required) [Clostridium botulinum]
Activators (+): the toxins are synthesized as single polypeptide chains containing both HC and LC that are activated after undergoing posttranslational proteolysis. All BoNT serotypes require the acidification step for inducing muscle failure [Clostridium butyricum, Clostridium botulinum, Clostridium baratii]
Inhibitors (-): ammonium chloride (affects the acidification step, acts to inhibit by neutralizing the endosomal pH and show antagonism against BoNT-induced paralysis) [Clostridium baratii, Clostridium botulinum, Clostridium butyricum]; bafilomycin A1 (inhibits all BoNT serotypes. The ATPase inhibitor also functions as antagonist of the acidification process) [Clostridium baratii, Clostridium botulinum, Clostridium butyricum]; concanamycin A (the ATPase inhibitor also functions as antagonist of the acidification process) [Clostridium baratii, Clostridium botulinum, Clostridium butyricum]; ganglioside GT1b glycoconjugate (the synthetic glycoconjugates based on GT1b prevents SNAP-25 cleavage in spinal cord cells of rat embryos) [Clostridium baratii]; ganglioside GT1b glycoconjugate (the synthetic glycoconjugates based on GT1b prevents SNAP25 cleavage in spinal cord cells of rat embryos) [Clostridium botulinum, Clostridium butyricum]; methylamine hydrochloride (affects the acidification step, acts to inhibit by neutralizing the endosomal pH and show antagonism against BoNT-induced paralysis) [Clostridium baratii, Clostridium botulinum, Clostridium butyricum]; evaluation of relevant and available in vitro cell-based assays and in vivo assays for drug discovery and development, especially with regard to the potential for medium- to high-throughput automation and its use in identifying physiologically relevant inhibitors. BoNT intoxication steps as targets for inhibitors, schematic overview. Because all BoNT serotypes require the acidification step for inducing muscle failure, developing pan inhibitors that target this stage is an attractive approach. The cell entry of the toxin is inhibited by plant and animal lectines, glycoconjugates, and antibodies. The SNARE cleavage is inhibited by small molecule, peptide, and peptidomimetic inhibitors [Clostridium baratii, Clostridium botulinum, Clostridium butyricum]
Function: polysialylated ganglioside GT1b can act as a potential receptor for BoNT/A, and synthetic glycoconjugates based on GT1b prevent SNAP25 cleavage in spinal cord cells of rat embryos [Clostridium botulinum]; physiological function (BoNTs inhibit the release of acetylcholine by peripheral cholinergic nerve terminals through a pathway reliant on several distinct stages of action) [Clostridium butyricum, Clostridium botulinum, Clostridium baratii]
Post-translational modification: proteolytic modification (the toxins are synthesized as single polypeptide chains containing both heavy chain and light chain that are activated after undergoing posttranslational proteolysis) [Clostridium butyricum, Clostridium botulinum, Clostridium baratii]
Subunits: each BoNT serotype consists of a heavy chain, HC, of 100 kDa covalently attached by a disulfide bond to a light chain, LC, of 50 kDa [Clostridium butyricum, Clostridium botulinum, Clostridium baratii]
Application: development of in vitro cell-based assays and in vivo assays for drug discovery and development, especially with regard to the potential for medium- to high-throughput automation and its use in identifying physiologically relevant inhibitors, overview [Clostridium butyricum, Clostridium botulinum, Clostridium baratii]

Enzyme: EC 3.4.24.69: bontoxilysin.
Antonucci 2010, Names used: BoNT/E; botulinum neurotoxin E
Stowe 2010, Names used: BoNT/A; botulinum neurotoxin serotype A; botulinum neurotoxin serotype A protease
Miller 2009, Names used: BoNT-A; Botulinum neurotoxin-A
Carmichael 2010, Names used: BoNT-A; botulinum neurotoxin type A
Franciosa 2009, Protein: bont (A2I2U3), A2I2W1, bont/b (Q08077), Q93G71 (bont (A2I2U3): subtype gene bont/A; botulinum neurotoxin type B strains type B, Ab, and A(B), overview. Five different subtypes of gene bont/B. Plasmid carriage is bont/B subtype-related; A2I2W1: subtype gene bont/B2; botulinum neurotoxin type B strains type B, Ab, and A(B), overview. Five different subtypes of gene bont/B. Plasmid carriage is bont/B subtype-related; bont/b (Q08077): non-proteolytic subtype gene bont/B; botulinum neurotoxin type B strains type B, Ab, and A(B), overview. Five different subtypes of gene bont/B. Plasmid carriage is bont/B subtype-related; Q93G71: bivalent subtype gene bont/B; botulinum neurotoxin type B strains type B, Ab, and A(B), overview. Five different subtypes of gene bont/B. Plasmid carriage is bont/B subtype-related)
Franciosa 2009, Names used: botulinum neurotoxin type A; botulinum neurotoxin type B
Scotcher 2009b, Names used: BoNT serotype A; BoNT/A
Kalb 2009, Names used: BoNT/A; BoNT/A1; BoNT/A2; BoNT/A3; BoNT/B; BoNT/C; BoNT/D; BoNT/E; BoNT/F; BoNT/G; Botulinum neurotoxin
Pang 2010, Names used: BoNTA; botulinum neurotoxin serotype A
Conway 2010, Names used: Botulinum neurotoxin
Fischer 2009, Protein: BoNT serotypes A and E
Fischer 2009, Names used: BoNT; BoNT serotype A; BoNT serotype E; Clostridium botulinum neurotoxin
Chen 2009, Names used: Botulinum neurotoxin
Band 2010, Names used: BoNT/A; botulinum neurotoxin a
Chen 2010, Protein: botA (P10845)
Chen 2010, Names used: BoNT/A; Clostridium botulinum neurotoxin serotype A
Pires-Alves 2009, Names used: BoNT/A; Botulinum neurotoxin; botulinum neurotoxin a
Kukreja 2009, Protein: serotype BoNT/A [Clostridium botulinum, Clostridium botulinum ATCC 3502]
Kukreja 2009, Names used: BoNT/A [Clostridium botulinum]; botulinum neurotoxins, BoNTs, constitute a family of seven structurally similar but antigenically distinct proteins produced by different strains of Clostridium botulinum [Clostridium botulinum]; type A botulinum neurotoxin [Clostridium botulinum]
Baldwin 2009, Names used: BoNT; BoNT/A; BoNT/B; Botulinum neurotoxin
Atassi 2009, Names used: BoNT A; BoNT B; BoNT/A; BoNT/B
Hakami 2010, Protein: strains from groups I-IV, seven serotypes BoNT/A to BoNT/G [Clostridium botulinum]
Hakami 2010, Names used: BoNT [Clostridium butyricum, Clostridium botulinum, Clostridium baratii]; Botulinum neurotoxin [Clostridium butyricum, Clostridium botulinum, Clostridium baratii]